Pathway figure: Scheme of the flavonoid biosynthetic pathway in plants
Paper: Transcriptional regulation of flavonoid biosynthesis in nectarine (Prunus persica) by a set of R2R3 MYB transcription factors. Daniela Ravaglia, et al. BMC Plant Biol. 2013;13:68-68. PMC3648406, F1

Caption: Scheme of the flavonoid biosynthetic pathway in plants. Genes encoding enzymes for each step are indicated as follows: PAL, phenylalanine ammonia-lyase; C4H, cinnamate 4-hydroxylase; 4CL, 4-coumarate-CoA ligase; CHS, chalcone synthase; CHI, chalcone isomerase; F3H, flavanone 3-hydroxylase; DFR, dihydroflavonol 4-reductase; LDOX, leucoanthocyanidin dioxygenase; FLS, flavonol synthase; LAR, leucoanthocyanidin reductase; ANR, anthocyanidin reductase; UFGT, UDP-glucose:flavonoid-3-O-glycosyltransferase.
